Dibutyl Phthalate (part 5 of 7)
Rattus norvegicus, Comparative Toxicogenomics Database, MeSH D003993

- [Dibutyl Phthalate co-treated with Diethylhexyl Phthalate co-treated with vinclozolin co-treated with prochloraz co-treated with procymidone co-treated with Linuron co-treated with epoxiconazole co-treated with Dichlorodiphenyl Dichloroethylene] results in decreased expression of NRXN2 mRNA (PMID 25607892)
- [diethyl phthalate co-treated with Diethylhexyl Phthalate co-treated with Dibutyl Phthalate co-treated with diisononyl phthalate co-treated with diisobutyl phthalate co-treated with butylbenzyl phthalate] results in decreased expression of NRXN2 mRNA (PMID 31199487)
- [bisphenol A co-treated with Diethylhexyl Phthalate co-treated with Dibutyl Phthalate] affects the methylation of NSG1 promoter (PMID 23359474)
- [diethyl phthalate co-treated with Diethylhexyl Phthalate co-treated with Dibutyl Phthalate co-treated with diisononyl phthalate co-treated with diisobutyl phthalate co-treated with butylbenzyl phthalate] results in decreased expression of NSG1 mRNA (PMID 31199487)
- [diethyl phthalate co-treated with Diethylhexyl Phthalate co-treated with Dibutyl Phthalate co-treated with diisononyl phthalate co-treated with diisobutyl phthalate co-treated with butylbenzyl phthalate] results in decreased expression of NSG2 mRNA (PMID 31199487)
- [bisphenol A co-treated with Diethylhexyl Phthalate co-treated with Dibutyl Phthalate] affects the methylation of NTF3 promoter (PMID 23359474)
- [bisphenol A co-treated with Diethylhexyl Phthalate co-treated with Dibutyl Phthalate] affects the methylation of NTNG1 promoter (PMID 23359474)
- [bisphenol A co-treated with Diethylhexyl Phthalate co-treated with Dibutyl Phthalate] affects the methylation of NTNG2 promoter (PMID 23359474)
- [Dibutyl Phthalate co-treated with Diethylhexyl Phthalate co-treated with vinclozolin co-treated with prochloraz co-treated with procymidone co-treated with Linuron co-treated with epoxiconazole co-treated with Dichlorodiphenyl Dichloroethylene] results in decreased expression of NTRK2 mRNA (PMID 25607892)
- [diethyl phthalate co-treated with Diethylhexyl Phthalate co-treated with Dibutyl Phthalate co-treated with diisononyl phthalate co-treated with diisobutyl phthalate co-treated with butylbenzyl phthalate] results in decreased expression of OLFM1 mRNA (PMID 31199487)
- [bisphenol A co-treated with Diethylhexyl Phthalate co-treated with Dibutyl Phthalate] affects the methylation of OR1N1 promoter (PMID 23359474)
- [bisphenol A co-treated with Diethylhexyl Phthalate co-treated with Dibutyl Phthalate] affects the methylation of OR2H15 promoter (PMID 23359474)
- [bisphenol A co-treated with Diethylhexyl Phthalate co-treated with Dibutyl Phthalate] affects the methylation of OR9K2 promoter (PMID 23359474)
- [bisphenol A co-treated with Diethylhexyl Phthalate co-treated with Dibutyl Phthalate] affects the methylation of ORC4 promoter (PMID 23359474)
- [bisphenol A co-treated with Diethylhexyl Phthalate co-treated with Dibutyl Phthalate] affects the methylation of PALM promoter (PMID 23359474)
- [bisphenol A co-treated with Diethylhexyl Phthalate co-treated with Dibutyl Phthalate] affects the methylation of PCDHB15 promoter (PMID 23359474)
- [diethyl phthalate co-treated with Diethylhexyl Phthalate co-treated with Dibutyl Phthalate co-treated with diisononyl phthalate co-treated with diisobutyl phthalate co-treated with butylbenzyl phthalate] results in decreased expression of PCP4 mRNA (PMID 31199487)
- [bisphenol A co-treated with Diethylhexyl Phthalate co-treated with Dibutyl Phthalate] affects the methylation of PDCD11 promoter (PMID 23359474)
- [bisphenol A co-treated with Diethylhexyl Phthalate co-treated with Dibutyl Phthalate] affects the methylation of PEPD promoter (PMID 23359474)
- [bisphenol A co-treated with Diethylhexyl Phthalate co-treated with Dibutyl Phthalate] affects the methylation of PER1 promoter (PMID 23359474)
- bisphenol A promotes the reaction [Dibutyl Phthalate results in increased expression of PGR mRNA] (PMID 23294617)
- [Dibutyl Phthalate co-treated with Diethylhexyl Phthalate co-treated with vinclozolin co-treated with prochloraz co-treated with procymidone co-treated with Linuron co-treated with epoxiconazole co-treated with Dichlorodiphenyl Dichloroethylene] results in decreased expression of PGR mRNA (PMID 25607892)
- Dibutyl Phthalate promotes the reaction [bisphenol A results in increased expression of PGR mRNA] (PMID 23294617)
- [bisphenol A co-treated with Diethylhexyl Phthalate co-treated with Dibutyl Phthalate] affects the methylation of PI16 promoter (PMID 23359474)
- [bisphenol A co-treated with Diethylhexyl Phthalate co-treated with Dibutyl Phthalate] affects the methylation of PITX3 promoter (PMID 23359474)
- [bisphenol A co-treated with Diethylhexyl Phthalate co-treated with Dibutyl Phthalate] affects the methylation of PLEKHH3 promoter (PMID 23359474)
- [bisphenol A co-treated with Diethylhexyl Phthalate co-treated with Dibutyl Phthalate] affects the methylation of PLIN5 promoter (PMID 23359474)
- [diethyl phthalate co-treated with Diethylhexyl Phthalate co-treated with Dibutyl Phthalate co-treated with diisononyl phthalate co-treated with diisobutyl phthalate co-treated with butylbenzyl phthalate] results in decreased expression of PLPPR3 mRNA (PMID 31199487)
- [diethyl phthalate co-treated with Diethylhexyl Phthalate co-treated with Dibutyl Phthalate co-treated with diisononyl phthalate co-treated with diisobutyl phthalate co-treated with butylbenzyl phthalate] results in decreased expression of PLS1 mRNA (PMID 31199487)
- [Dietary Fats co-treated with Dibutyl Phthalate] results in increased expression of PPARA protein (PMID 33508418)
- GW 6471 inhibits the reaction [Dibutyl Phthalate results in increased activity of PPARA protein] (PMID 25291543)
- [Dietary Fats co-treated with diethyl phthalate co-treated with Diethylhexyl Phthalate co-treated with Dibutyl Phthalate co-treated with diisononyl phthalate co-treated with diisobutyl phthalate co-treated with butylbenzyl phthalate] results in decreased expression of PPARG mRNA (PMID 30599393)
- taxifolin inhibits the reaction [Dibutyl Phthalate results in decreased expression of PPARGC1A protein] (PMID 32525071)
- [bisphenol A co-treated with Diethylhexyl Phthalate co-treated with Dibutyl Phthalate] affects the methylation of PPP1R10 promoter (PMID 23359474)
- Y 27632 inhibits the reaction [Dibutyl Phthalate results in increased phosphorylation of PPP1R12A protein] (PMID 39151608)
- [diethyl phthalate co-treated with Diethylhexyl Phthalate co-treated with Dibutyl Phthalate co-treated with diisononyl phthalate co-treated with diisobutyl phthalate co-treated with butylbenzyl phthalate] results in decreased expression of PPP2R2B mRNA (PMID 31199487)
- [diethyl phthalate co-treated with Diethylhexyl Phthalate co-treated with Dibutyl Phthalate co-treated with diisononyl phthalate co-treated with diisobutyl phthalate co-treated with butylbenzyl phthalate] results in decreased expression of PRIMA1 mRNA (PMID 31199487)
- [Dibutyl Phthalate co-treated with Diethylhexyl Phthalate co-treated with vinclozolin co-treated with prochloraz co-treated with procymidone co-treated with Linuron co-treated with epoxiconazole co-treated with Dichlorodiphenyl Dichloroethylene] results in decreased expression of PRKN mRNA (PMID 25607892)
- [diethyl phthalate co-treated with Diethylhexyl Phthalate co-treated with Dibutyl Phthalate co-treated with diisononyl phthalate co-treated with diisobutyl phthalate co-treated with butylbenzyl phthalate] results in decreased expression of PRPH mRNA (PMID 31199487)
- [bisphenol A co-treated with Diethylhexyl Phthalate co-treated with Dibutyl Phthalate] affects the methylation of PRPS2 promoter (PMID 23359474)
- [bisphenol A co-treated with Diethylhexyl Phthalate co-treated with Dibutyl Phthalate] affects the methylation of PRSS57 promoter (PMID 23359474)
- [bisphenol A co-treated with Diethylhexyl Phthalate co-treated with Dibutyl Phthalate] affects the methylation of PSMA6-PS1 promoter (PMID 23359474)
- [diethyl phthalate co-treated with Diethylhexyl Phthalate co-treated with Dibutyl Phthalate co-treated with diisononyl phthalate co-treated with diisobutyl phthalate co-treated with butylbenzyl phthalate] results in decreased expression of PTGES mRNA (PMID 31199487)
- [diethyl phthalate co-treated with Diethylhexyl Phthalate co-treated with Dibutyl Phthalate co-treated with diisononyl phthalate co-treated with diisobutyl phthalate co-treated with butylbenzyl phthalate] results in decreased expression of PTGR1 mRNA (PMID 31199487)
- [diethyl phthalate co-treated with Diethylhexyl Phthalate co-treated with Dibutyl Phthalate co-treated with diisononyl phthalate co-treated with diisobutyl phthalate co-treated with butylbenzyl phthalate] results in decreased expression of PTPRN mRNA (PMID 31199487)
- [bisphenol A co-treated with Diethylhexyl Phthalate co-treated with Dibutyl Phthalate] affects the methylation of PTPRS promoter (PMID 23359474)
- [bisphenol A co-treated with Diethylhexyl Phthalate co-treated with Dibutyl Phthalate] affects the methylation of PUSL1 promoter (PMID 23359474)
- [Benzo(a)pyrene co-treated with Dibutyl Phthalate] results in increased expression of PYCARD mRNA (PMID 36592837)
- [Benzo(a)pyrene co-treated with Dibutyl Phthalate] results in increased expression of PYCARD protein (PMID 36592837)
- [bisphenol A co-treated with Diethylhexyl Phthalate co-treated with Dibutyl Phthalate] affects the methylation of PYGL promoter (PMID 23359474)
- [diethyl phthalate co-treated with Diethylhexyl Phthalate co-treated with Dibutyl Phthalate co-treated with diisononyl phthalate co-treated with diisobutyl phthalate co-treated with butylbenzyl phthalate] results in decreased expression of QSOX1 mRNA (PMID 31199487)
- [bisphenol A co-treated with Diethylhexyl Phthalate co-treated with Dibutyl Phthalate] affects the methylation of RAB13 promoter (PMID 23359474)
- [diethyl phthalate co-treated with Diethylhexyl Phthalate co-treated with Dibutyl Phthalate co-treated with diisononyl phthalate co-treated with diisobutyl phthalate co-treated with butylbenzyl phthalate] results in decreased expression of RAB3B mRNA (PMID 31199487, 37690569)
- [diethyl phthalate co-treated with Diethylhexyl Phthalate co-treated with Dibutyl Phthalate co-treated with diisononyl phthalate co-treated with diisobutyl phthalate co-treated with butylbenzyl phthalate] results in decreased expression of RAB3B protein (PMID 37690569)
- [diethyl phthalate co-treated with Diethylhexyl Phthalate co-treated with Dibutyl Phthalate co-treated with diisononyl phthalate co-treated with diisobutyl phthalate co-treated with butylbenzyl phthalate] results in decreased expression of RAB6B mRNA (PMID 31199487, 37690569)
- [diethyl phthalate co-treated with Diethylhexyl Phthalate co-treated with Dibutyl Phthalate co-treated with diisononyl phthalate co-treated with diisobutyl phthalate co-treated with butylbenzyl phthalate] results in decreased expression of RAB6B protein (PMID 37690569)
- [bisphenol A co-treated with Diethylhexyl Phthalate co-treated with Dibutyl Phthalate] affects the methylation of RANBP3L promoter (PMID 23359474)
- [diethyl phthalate co-treated with Diethylhexyl Phthalate co-treated with Dibutyl Phthalate co-treated with diisononyl phthalate co-treated with diisobutyl phthalate co-treated with butylbenzyl phthalate] results in decreased expression of RASSF4 mRNA (PMID 31199487)
- Benzo(a)pyrene promotes the reaction [Dibutyl Phthalate results in increased expression of RBPJ mRNA] (PMID 35378083)
- Benzo(a)pyrene promotes the reaction [Dibutyl Phthalate results in increased expression of RBPJ protein] (PMID 35378083)
- Dibutyl Phthalate promotes the reaction [Benzo(a)pyrene results in increased expression of RBPJ mRNA] (PMID 35378083)
- Dibutyl Phthalate promotes the reaction [Benzo(a)pyrene results in increased expression of RBPJ protein] (PMID 35378083)
- [Benzo(a)pyrene co-treated with Dibutyl Phthalate] results in increased expression of RELA mRNA (PMID 36592837)
- [Benzo(a)pyrene co-treated with Dibutyl Phthalate] results in increased expression of RELA protein (PMID 36592837)
- Dibutyl Phthalate results in increased phosphorylation of and results in increased expression of RELA protein (PMID 26745512)
- RELA affects the reaction [Dibutyl Phthalate results in increased expression of VIM protein] (PMID 26745512)
- RELA affects the reaction [Dibutyl Phthalate results in increased secretion of Testosterone] (PMID 26745512)
- [Dibutyl Phthalate co-treated with Diethylhexyl Phthalate co-treated with vinclozolin co-treated with prochloraz co-treated with procymidone co-treated with Linuron co-treated with epoxiconazole co-treated with Dichlorodiphenyl Dichloroethylene] results in increased expression of RELN mRNA (PMID 25607892)
- [diethyl phthalate co-treated with Diethylhexyl Phthalate co-treated with Dibutyl Phthalate co-treated with diisononyl phthalate co-treated with diisobutyl phthalate co-treated with butylbenzyl phthalate] results in decreased expression of RESP18 mRNA (PMID 31199487)
- Y 27632 inhibits the reaction [Dibutyl Phthalate results in increased expression of RHOA mRNA] (PMID 39151608)
- Y 27632 inhibits the reaction [Dibutyl Phthalate results in increased expression of RHOA protein] (PMID 39151608)
- [bisphenol A co-treated with Diethylhexyl Phthalate co-treated with Dibutyl Phthalate] affects the methylation of RNASEK promoter (PMID 23359474)
- [diethyl phthalate co-treated with Diethylhexyl Phthalate co-treated with Dibutyl Phthalate co-treated with diisononyl phthalate co-treated with diisobutyl phthalate co-treated with butylbenzyl phthalate] results in increased expression of RNF183 mRNA (PMID 31199487)
- [Dibutyl Phthalate co-treated with Diethylhexyl Phthalate co-treated with vinclozolin co-treated with prochloraz co-treated with procymidone co-treated with Linuron co-treated with epoxiconazole co-treated with Dichlorodiphenyl Dichloroethylene] results in decreased expression of ROBO1 mRNA (PMID 25607892)
- Y 27632 inhibits the reaction [Dibutyl Phthalate results in increased expression of ROCK1 mRNA] (PMID 39151608)
- Y 27632 inhibits the reaction [Dibutyl Phthalate results in increased expression of ROCK1 protein] (PMID 39151608)
- Y 27632 inhibits the reaction [Dibutyl Phthalate results in increased expression of ROCK2 mRNA] (PMID 39151608)
- Y 27632 inhibits the reaction [Dibutyl Phthalate results in increased expression of ROCK2 protein] (PMID 39151608)
- [bisphenol A co-treated with Diethylhexyl Phthalate co-treated with Dibutyl Phthalate] affects the methylation of RPL36 promoter (PMID 23359474)
- [bisphenol A co-treated with Diethylhexyl Phthalate co-treated with Dibutyl Phthalate] affects the methylation of RT1-A2 promoter (PMID 23359474)
- [bisphenol A co-treated with Diethylhexyl Phthalate co-treated with Dibutyl Phthalate] affects the methylation of RT1-CE7 promoter (PMID 23359474)
- [diethyl phthalate co-treated with Diethylhexyl Phthalate co-treated with Dibutyl Phthalate co-treated with diisononyl phthalate co-treated with diisobutyl phthalate co-treated with butylbenzyl phthalate] results in decreased expression of RTN1 mRNA (PMID 31199487)
- [diethyl phthalate co-treated with Diethylhexyl Phthalate co-treated with Dibutyl Phthalate co-treated with diisononyl phthalate co-treated with diisobutyl phthalate co-treated with butylbenzyl phthalate] results in decreased expression of RTN4R mRNA (PMID 31199487)
- [Dibutyl Phthalate co-treated with Diethylhexyl Phthalate co-treated with vinclozolin co-treated with prochloraz co-treated with procymidone co-treated with Linuron co-treated with epoxiconazole co-treated with Dichlorodiphenyl Dichloroethylene] results in decreased expression of RXRA mRNA (PMID 25607892)
- [bisphenol A co-treated with Diethylhexyl Phthalate co-treated with Dibutyl Phthalate] affects the methylation of SATB2 promoter (PMID 23359474)
- Cadmium Chloride inhibits the reaction [Dibutyl Phthalate results in increased expression of SCARB1 mRNA] (PMID 32497820)
- [bisphenol A co-treated with Diethylhexyl Phthalate co-treated with Dibutyl Phthalate] affects the methylation of SCD promoter (PMID 23359474)
- [diethyl phthalate co-treated with Diethylhexyl Phthalate co-treated with Dibutyl Phthalate co-treated with diisononyl phthalate co-treated with butylbenzyl phthalate] results in increased expression of SCD mRNA (PMID 31240115)
- [diethyl phthalate co-treated with Diethylhexyl Phthalate co-treated with Dibutyl Phthalate co-treated with diisononyl phthalate co-treated with diisobutyl phthalate co-treated with butylbenzyl phthalate] results in decreased expression of SCG3 mRNA (PMID 31199487)
- [bisphenol A co-treated with Diethylhexyl Phthalate co-treated with Dibutyl Phthalate] affects the methylation of SCN3B promoter (PMID 23359474)
- [diethyl phthalate co-treated with Diethylhexyl Phthalate co-treated with Dibutyl Phthalate co-treated with diisononyl phthalate co-treated with diisobutyl phthalate co-treated with butylbenzyl phthalate] results in decreased expression of SCN3B mRNA (PMID 31199487)
- [diethyl phthalate co-treated with Diethylhexyl Phthalate co-treated with Dibutyl Phthalate co-treated with diisononyl phthalate co-treated with diisobutyl phthalate co-treated with butylbenzyl phthalate] results in decreased expression of SCRN1 mRNA (PMID 31199487)
- [bisphenol A co-treated with Diethylhexyl Phthalate co-treated with Dibutyl Phthalate] affects the methylation of SCX promoter (PMID 23359474)
- [bisphenol A co-treated with Diethylhexyl Phthalate co-treated with Dibutyl Phthalate] affects the methylation of SEPTIN11 promoter (PMID 23359474)
- [Iodine co-treated with Dibutyl Phthalate] results in increased expression of SERPINA7 protein (PMID 29385629)
- pyrazolanthrone inhibits the reaction [[Iodine co-treated with Dibutyl Phthalate] results in increased expression of SERPINA7 protein] (PMID 29385629)
- [diethyl phthalate co-treated with Diethylhexyl Phthalate co-treated with Dibutyl Phthalate co-treated with diisononyl phthalate co-treated with diisobutyl phthalate co-treated with butylbenzyl phthalate] results in decreased expression of SH3GL3 mRNA (PMID 31199487)
- [diethyl phthalate co-treated with Diethylhexyl Phthalate co-treated with Dibutyl Phthalate co-treated with diisononyl phthalate co-treated with diisobutyl phthalate co-treated with butylbenzyl phthalate] results in decreased expression of SH3TC2 mRNA (PMID 31199487)
- [Dibutyl Phthalate co-treated with Diethylhexyl Phthalate co-treated with vinclozolin co-treated with prochloraz co-treated with procymidone co-treated with Linuron co-treated with epoxiconazole co-treated with Dichlorodiphenyl Dichloroethylene] results in decreased expression of SHANK2 mRNA (PMID 25607892)
- [bisphenol A co-treated with Diethylhexyl Phthalate co-treated with Dibutyl Phthalate] affects the methylation of SHANK3 promoter (PMID 23359474)
- [bisphenol A co-treated with Diethylhexyl Phthalate co-treated with Dibutyl Phthalate] affects the methylation of SHC2 promoter (PMID 23359474)
- [diethyl phthalate co-treated with Diethylhexyl Phthalate co-treated with Dibutyl Phthalate co-treated with diisononyl phthalate co-treated with diisobutyl phthalate co-treated with butylbenzyl phthalate] results in decreased expression of SHC2 mRNA (PMID 31199487)
- [bisphenol A co-treated with Diethylhexyl Phthalate co-treated with Dibutyl Phthalate] affects the methylation of SIGLEC10 promoter (PMID 23359474)
- taxifolin inhibits the reaction [Dibutyl Phthalate results in decreased expression of SIRT1 protein] (PMID 32525071)
- [bisphenol A co-treated with Diethylhexyl Phthalate co-treated with Dibutyl Phthalate] affects the methylation of SIX5 promoter (PMID 23359474)
- [diethyl phthalate co-treated with Diethylhexyl Phthalate co-treated with Dibutyl Phthalate co-treated with diisononyl phthalate co-treated with diisobutyl phthalate co-treated with butylbenzyl phthalate] results in decreased expression of SLC13A2 mRNA (PMID 31199487)
- [Dibutyl Phthalate co-treated with Diethylhexyl Phthalate co-treated with vinclozolin co-treated with prochloraz co-treated with procymidone co-treated with Linuron co-treated with epoxiconazole co-treated with Dichlorodiphenyl Dichloroethylene] results in decreased expression of SLC1A2 mRNA (PMID 25607892)
- [Dibutyl Phthalate co-treated with Diethylhexyl Phthalate co-treated with vinclozolin co-treated with prochloraz co-treated with procymidone co-treated with Linuron co-treated with epoxiconazole co-treated with Dichlorodiphenyl Dichloroethylene] results in decreased expression of SLC1A6 mRNA (PMID 25607892)
- [Dietary Fats co-treated with diethyl phthalate co-treated with Diethylhexyl Phthalate co-treated with Dibutyl Phthalate co-treated with diisononyl phthalate co-treated with diisobutyl phthalate co-treated with butylbenzyl phthalate] results in increased expression of SLC27A4 mRNA (PMID 30599393)
- [diethyl phthalate co-treated with Diethylhexyl Phthalate co-treated with Dibutyl Phthalate co-treated with diisononyl phthalate co-treated with diisobutyl phthalate co-treated with butylbenzyl phthalate] results in decreased expression of SLC29A4 mRNA (PMID 31199487)
- [bisphenol A co-treated with Diethylhexyl Phthalate co-treated with Dibutyl Phthalate] affects the methylation of SLC32A1 promoter (PMID 23359474)
- [diethyl phthalate co-treated with Diethylhexyl Phthalate co-treated with Dibutyl Phthalate co-treated with diisononyl phthalate co-treated with diisobutyl phthalate co-treated with butylbenzyl phthalate] results in decreased expression of SLC5A7 mRNA (PMID 31199487)
- [Dibutyl Phthalate co-treated with Diethylhexyl Phthalate co-treated with vinclozolin co-treated with prochloraz co-treated with procymidone co-treated with Linuron co-treated with epoxiconazole co-treated with Dichlorodiphenyl Dichloroethylene] results in decreased expression of SLIT1 mRNA (PMID 25607892)
- [bisphenol A co-treated with Diethylhexyl Phthalate co-treated with Dibutyl Phthalate] affects the methylation of SLX1B promoter (PMID 23359474)
- [bisphenol A co-treated with Diethylhexyl Phthalate co-treated with Dibutyl Phthalate] affects the methylation of SMARCA2 promoter (PMID 23359474)
- [diethyl phthalate co-treated with Diethylhexyl Phthalate co-treated with Dibutyl Phthalate co-treated with diisononyl phthalate co-treated with diisobutyl phthalate co-treated with butylbenzyl phthalate] results in decreased expression of SMIM24 mRNA (PMID 31199487)
- [bisphenol A co-treated with Diethylhexyl Phthalate co-treated with Dibutyl Phthalate] affects the methylation of SMO promoter (PMID 23359474)
- Chloroquine inhibits the reaction [Dibutyl Phthalate results in increased expression of SNAI1 mRNA] (PMID 30053495)
- LY2109761 inhibits the reaction [TGFB1 protein promotes the reaction [Dibutyl Phthalate results in increased expression of SNAI1 protein]] (PMID 30453174)
- Sirolimus promotes the reaction [Dibutyl Phthalate results in increased expression of SNAI1 mRNA] (PMID 30053495)
- TGFB1 protein promotes the reaction [Dibutyl Phthalate results in increased expression of SNAI1 protein] (PMID 30453174)
- [diethyl phthalate co-treated with Diethylhexyl Phthalate co-treated with Dibutyl Phthalate co-treated with diisononyl phthalate co-treated with diisobutyl phthalate co-treated with butylbenzyl phthalate] results in decreased expression of SNHG11 mRNA (PMID 31199487)
- [bisphenol A co-treated with Diethylhexyl Phthalate co-treated with Dibutyl Phthalate] affects the methylation of SNX33 promoter (PMID 23359474)
- taxifolin inhibits the reaction [Dibutyl Phthalate results in decreased expression of SOD1 mRNA] (PMID 32525071)
- taxifolin inhibits the reaction [Dibutyl Phthalate results in decreased expression of SOD1 protein] (PMID 32525071)
- taxifolin inhibits the reaction [Dibutyl Phthalate results in decreased expression of SOD2 mRNA] (PMID 32525071)
- [4-vinyl-1-cyclohexene dioxide co-treated with Dibutyl Phthalate] results in decreased expression of SOHLH2 mRNA (PMID 29969652)
- [4-vinyl-1-cyclohexene dioxide co-treated with Dibutyl Phthalate] results in decreased expression of SOHLH2 protein (PMID 29969652)
- [bisphenol A co-treated with Diethylhexyl Phthalate co-treated with Dibutyl Phthalate] affects the methylation of SORBS3 promoter (PMID 23359474)
- [bisphenol A co-treated with Diethylhexyl Phthalate co-treated with Dibutyl Phthalate] affects the methylation of SOX14 promoter (PMID 23359474)
- taxifolin inhibits the reaction [Dibutyl Phthalate results in decreased expression of SOX9 mRNA] (PMID 32525071)
- [bisphenol A co-treated with Diethylhexyl Phthalate co-treated with Dibutyl Phthalate] affects the methylation of SPATA2 promoter (PMID 23359474)
- [bisphenol A co-treated with Diethylhexyl Phthalate co-treated with Dibutyl Phthalate] affects the methylation of SPOCK3 promoter (PMID 23359474)
- [bisphenol A co-treated with Diethylhexyl Phthalate co-treated with Dibutyl Phthalate] affects the methylation of SPSB2 promoter (PMID 23359474)
- [Dibutyl Phthalate co-treated with Diethylhexyl Phthalate co-treated with vinclozolin co-treated with prochloraz co-treated with procymidone co-treated with Linuron co-treated with epoxiconazole co-treated with Dichlorodiphenyl Dichloroethylene] results in decreased expression of SPTBN2 mRNA (PMID 25607892)
- Dibutyl Phthalate promotes the reaction [Dietary Fats results in increased expression of SREBF1 protein] (PMID 33508418)
- [diethyl phthalate co-treated with Diethylhexyl Phthalate co-treated with Dibutyl Phthalate co-treated with diisononyl phthalate co-treated with butylbenzyl phthalate] results in decreased expression of and affects the methylation of SREBF1 mRNA (PMID 31240115)
- [diethyl phthalate co-treated with Diethylhexyl Phthalate co-treated with Dibutyl Phthalate co-treated with diisononyl phthalate co-treated with butylbenzyl phthalate] results in increased expression of and results in increased methylation of SREBF2 mRNA (PMID 31240115)
